MIBiG BGC0002064: felipeptin A2, felipeptin A1

Organism: Amycolatopsis sp. YIM 10 (NCBI taxon 2653857)
Biosynthetic class: ribosomal, RiPP
Locus: CP045480.1, positions 6108611-6117497. Evidence linking the locus to the compound: Heterologous expression
Annotation: completeness unknown, quality questionable.

Compounds
- felipeptin A2: SMILES CC[C@H](C)[C@@H]1NC(=O)[C@H](CC(C)C)NC(=O)[C@H](CSSC[C@H](NC(=O)[C@H](CC2=CC=CC=C2)NC1=O)C(O)=O)NC(=O)[C@H](CCC(N)=O)NC(=O)[C@H](CCCCN)NC(=O)[C@H](CC(N)=O)NC(=O)[C@H](CC1=CC=C(O)C=C1)NC(=O)[C@@H]1CCC(=O)NCC(=O)NCC(=O)NCC(=O)NCC(=O)N[C@@H](CCCNC(N)=N)C(=O)NCC(=O)N[C@@H](CC2=CC=C(O)C=C2)C(=O)N1
- felipeptin A1: SMILES CC[C@H](C)[C@@H]1NC(=O)[C@H](CC(C)C)NC(=O)[C@H](CSSC[C@H](NC(=O)[C@H](CC2=CC3=CC=CC=C3N2)NC1=O)C(=O)N[C@@H](CC(O)=O)C(O)=O)NC(=O)[C@H](CCCNC(N)=N)NC(=O)[C@@H](NC(=O)CNC(=O)[C@@H]1CCCN1C(=O)[C@@H]1CCC(=O)NCC(=O)NC(CO)C(=O)NC(CCCNC(N)=N)C(=O)NCC(=O)N[C@@H](CC2=CC3=CC=CC=C3N2)C(=O)NCC(=O)N[C@@H](CC2=CC=CC=C2)C(=O)N1)C(C)C

Genes, in cluster order
- YIM_29235 (QFU91019.1; 572 aa, - strand): Putative multidrug export ATP-binding/permease protein. predicted role: transport; EC 3.6.3.-
- msbA1 (YIM_29240, QFU91020.1; 570 aa, - strand): Lipid A export ATP-binding/permease protein MsbA. predicted role: transport; EC 3.6.3.-
- luxA2 (YIM_29245, QFU91021.1; 348 aa, - strand): Alkanal monooxygenase alpha chain. predicted role: biosynthetic, additional; EC 1.14.14.3
- YIM_29250 (QFU91022.1; 136 aa, - strand): hypothetical protein. predicted role: biosynthetic; domains PF13471
- YIM_29255 (QFU91023.1; 85 aa, - strand): hypothetical protein. predicted role: biosynthetic, additional; domains Lasso_Fused_RRE, Stand_Alone_Lasso_RRE, PF05402
- asnB3 (YIM_29260, QFU91024.1; 603 aa, - strand): Putative asparagine synthetase [glutamine-hydrolyzing]. predicted role: biosynthetic; domains Asn_synthase; EC 6.3.5.4
- YIM_29265 (QFU91025.1; 41 aa, - strand): hypothetical protein
- YIM_29270 (QFU91026.1; 55 aa, - strand): hypothetical protein
- afsR29 (YIM_29275, QFU91027.1; 476 aa, - strand): Regulatory protein AfsR. predicted role: regulatory

References: PMID 33294793